Cyp1a2, cytochrome P450, family 1, subfamily a, polypeptide 2 (Macaca mulatta)

Lipid-related gene in the LIPID MAPS Proteome Database (LMP012397). Gene ID 24297. UniProt P04799.

Synonyms: CYPD45; P-450d; RATCYPD45;
Alternate names: cytochrome P450 1A2; P-448; CYPIA2; P450-D; cytochrome P-448; cytochrome P-450d; cytochrome P450-D; cytochrome P450, 1a2; Cytochrome P450 subfamily I (aromatic compound-inducible) member A2 (Q42 form d); cytochrome P450, subfamily I (aromatic compound-inducible), member A2 (Q42, form d);
Map Location: 8q24
EC Number: 1.14.14.1
Summary: a monooxygenase that may play a role in xenobiotic metabolism [RGD, Feb 2006]
KEGG pathways: Caffeine metabolism; Chemical carcinogenesis; Drug metabolism - cytochrome P450; Linoleic acid metabolism; Metabolic pathways; Metabolism of xenobiotics by cytochrome P450; Retinol metabolism; Steroid hormone biosynthesis; Tryptophan metabolism
Reactome pathways: Aflatoxin activation and detoxification; Arachidonic acid metabolism; Aromatic amines can be N-hydroxylated or N-dealkylated by CYP1A2; Biological oxidations; Cytochrome P450 - arranged by substrate type; Metabolism; Metabolism of lipids and lipoproteins; Methylation; Phase 1 - Functionalization of compounds; Phase II conjugation; Synthesis of (16-20)-hydroxyeicosatetraenoic acids (HETE); Synthesis of epoxy (EET) and dihydroxyeicosatrienoic acids (DHET); Xenobiotics
GO function: aromatase activity (IEA); caffeine oxidase activity (IEA); demethylase activity (IEA); heme binding (ISS); iron ion binding (IEA); monooxygenase activity (IDA); oxidoreductase activity, acting on paired donors, with incorporation or reduction of molecular oxygen, reduced flavin or flavoprotein as one donor, and incorporation of one atom of oxygen (IDA)
GO process: alkaloid metabolic process (IEA); cellular respiration (IEA); cellular response to cadmium ion (IEA); dibenzo-p-dioxin metabolic process (IEA); exogenous drug catabolic process (IEA); hydrogen peroxide biosynthetic process (IEA); lung development (IEA); monocarboxylic acid metabolic process (IEA); monoterpenoid metabolic process (IEA); oxidative deethylation (IEA); oxidative demethylation (IEA); porphyrin-containing compound metabolic process (IEA); post-embryonic development (IEA); regulation of gene expression (IEA); response to drug (IEP); response to estradiol (IEP); response to immobilization stress (IEP); response to lipopolysaccharide (IEP); response to organic cyclic compound (IEP); response to organic substance (IEP); steroid catabolic process (IEA); toxin biosynthetic process (IEA); xenobiotic metabolic process (TAS)
GO component: endoplasmic reticulum (IEA); intracellular membrane-bounded organelle (IDA); membrane (IEA)
Domains: Cytochrome P450; Cytochrome P450, E-class, group I; Cytochrome P450, E-class, group I, CYP1; Cytochrome P450, conserved site